SynGO synapse annotation of Vldlr
Organism: Mus musculus
Type: Gene Ontology causal activity model
Rationale: Figure 2, 3: Overexpression of VLDLR significantly increases, while knockdown of VLDLR decreases, dendritic spine number in primary hippocampal cultures. Figure 4, 5: Knockdown of VLDLR decreases GluN1 levels, cell surface GluA1 levels. Figure 6: VLDLR requires RasGRF1 to mediate dendritic spine density. Figure 7: VLDLR interacts with CaMKIIα and requires both CaMKIIα and CaMKIIβ to alter dendritic spine formation.. Experimental description: M&M: "VLDLR knockout mice were raised from stocks originally created through targeted gene deletion [13]. All experiments used wild-type littermates as controls." "The VLDLR shRNA constructs were a gift from Dr. Tracy Young-Pearse. The following was the target sequence for VLDLR shRNA #1: 5' -CCGGCCAGCAATGAACCTTGTGCTACTCGAGTAGCACAAGGTTCATTGCTGGTTTTTG-3', for VLDLR #3: 5'-CGGGCCGAGTCTGATCTTCACTAACTCGAGTTAGTGAAGATCAGACTCGGCTTTTTG-3' and the shRNAs were expressed in a pLKO.1 plasmid vector. The CaMKIIα and β RNAi constructs were gifts from Dr. Dan Pak at Georgetown University."

Annotated activities:
1. activity of Vldlr [RNAi, cell-based assay, confocal microscopy, direct assay, knockout, over expression analysis: PMID 25644714]
   part of: regulation of synapse assembly [PMID 25644714]

Gene products: Vldlr